Reaction: Na(+) (MNXM27) [side 1] + L-citrulline (MNXM732471) [side 2] + L-methionine (MNXM738804) [side 1] = Na(+) (MNXM27) [side 2] + L-citrulline (MNXM732471) [side 1] + L-methionine (MNXM738804) [side 2]
Mass and charge balanced. Transport between compartments.
Compounds:
- Na(+) (MNXM27; chebi:29101), Na, charge 1, SMILES [Na+]
- L-citrulline (MNXM732471; chebi:57743), C6H13N3O3, charge 0, SMILES NC(=O)NCCC[C@H]([NH3+])C(=O)[O-]
- L-methionine (MNXM738804; chebi:57844), C5H11NO2S, charge 0, SMILES CSCC[C@H]([NH3+])C(=O)[O-]

The same reaction in each source database:
- BiGG: L-Methionine [cytosol] + Sodium [cytosol] + L-Citrulline [extracellular] = L-Citrulline [cytosol] + L-Methionine [extracellular] + Sodium [extracellular]

Names: Y+LAT2 Utilized transport

Source identifiers: BiGG r1936
MetaNetX MNXR105847
